Organism: Rickettsia canadensis (strain McKiel)

Sub-pathway: lipid IV(A) from (3R)-3-hydroxytetradecanoyl-[acyl-carrier-protein] and UDP-N-acetyl-alpha-D-glucosamine
Step 1 of 6: Acyl-[acyl-carrier-protein]--UDP-N-acetylglucosamine O-acyltransferase, gene lpxA (A1E_00030), UniProt A8EX76, EC 2.3.1.129
  a (3R)-hydroxyacyl-[ACP] + UDP-N-acetyl-alpha-D-glucosamine = a UDP-3-O-[(3R)-3-hydroxyacyl]-N-acetyl-alpha-D-glucosamine + holo-[ACP] [RHEA:67812]
  Location: Cytoplasm
  Function: Involved in the biosynthesis of lipid A, a phosphorylated glycolipid that anchors the lipopolysaccharide to the outer membrane of the cell.
  Evidence for the pathway: by sequence model
Step 2 of 6: UDP-3-O-acyl-N-acetylglucosamine deacetylase, gene lpxC (A1E_01465), UniProt A8EY05, EC 3.5.1.108
  a UDP-3-O-[(3R)-3-hydroxyacyl]-N-acetyl-alpha-D-glucosamine + H2O = a UDP-3-O-[(3R)-3-hydroxyacyl]-alpha-D-glucosamine + acetate [RHEA:67816]
  Cofactors: Zn(2+)
  Evidence for the pathway: by sequence model
Step 6 of 6: Tetraacyldisaccharide 4'-kinase, gene lpxK (A1E_04695), UniProt A8EZT1, EC 2.7.1.130
  a lipid A disaccharide + ATP = a lipid IVA + ADP + H(+) [RHEA:67840]
  Evidence for the pathway: by sequence model

Pathway: lipid IV(A) biosynthesis (glycolipid biosynthesis) in Rickettsia canadensis (strain McKiel).
